RHEA:28310: GDP-mannose:cellobiosyl-diphosphopolyprenol alpha-mannosyltransferase

Enzyme classification: EC 2.4.1.252, GDP-mannose:cellobiosyl-diphosphopolyprenol alpha-mannosyltransferase
Equation: beta-D-Glc-(1->4)-alpha-D-Glc-di-trans,octa-cis-undecaprenyl diphosphate + GDP-alpha-D-mannose = alpha-D-Man-(1->3)-beta-D-Glc-(1->4)-alpha-D-Glc-1-di-trans,octa-cis-undecaprenyl diphosphate + GDP + H(+)
Left side:
- beta-D-Glc-(1->4)-alpha-D-Glc-di-trans,octa-cis-undecaprenyl diphosphate [β-D-Glc-(1→4)-α-D-Glc-1-diphospho-ditrans,polycis-undecaprenol(2−)]: CHEBI:61247; formula C67H110O17P2, charge -2; SMILES CC(C)=CCC/C(C)=C/CC/C(C)=C/CC/C(C)=C\CC/C(C)=C\CC/C(C)=C\CC/C(C)=C\CC/C(C)=C\CC/C(C)=C\CC/C(C)=C\CC/C(C)=C\COP(=O)([O-])OP(=O)([O-])O[C@H]1O[C@H](CO)[C@@H](O[C@@H]2O[C@H](CO)[C@@H](O)[C@H](O)[C@H]2O)[C@H](O)[C@H]1O
- GDP-alpha-D-mannose [GDP-α-D-mannose(2−)]: CHEBI:57527; formula C16H23N5O16P2, charge -2; SMILES Nc1nc2c(ncn2[C@@H]2O[C@H](COP(=O)([O-])OP(=O)([O-])O[C@H]3O[C@H](CO)[C@@H](O)[C@H](O)[C@@H]3O)[C@@H](O)[C@H]2O)c(=O)[nH]1
Right side:
- alpha-D-Man-(1->3)-beta-D-Glc-(1->4)-alpha-D-Glc-1-di-trans,octa-cis-undecaprenyl diphosphate [α-D-Man-(1→3)-β-D-Glc-(1→4)-α-D-Glc-1-diphospho-ditrans,polycis-undecaprenol(2−)]: CHEBI:61252; formula C73H120O22P2, charge -2; SMILES CC(C)=CCC/C(C)=C/CC/C(C)=C/CC/C(C)=C\CC/C(C)=C\CC/C(C)=C\CC/C(C)=C\CC/C(C)=C\CC/C(C)=C\CC/C(C)=C\CC/C(C)=C\COP(=O)([O-])OP(=O)([O-])O[C@H]1O[C@H](CO)[C@@H](O[C@@H]2O[C@H](CO)[C@@H](O)[C@H](O[C@H]3O[C@H](CO)[C@@H](O)[C@H](O)[C@@H]3O)[C@H]2O)[C@H](O)[C@H]1O
- GDP [GDP(3−)]: CHEBI:58189; formula C10H12N5O11P2, charge -3; SMILES Nc1nc2c(ncn2[C@@H]2O[C@H](COP(=O)([O-])OP(=O)([O-])[O-])[C@@H](O)[C@H]2O)c(=O)[nH]1
- H(+) [hydron]: CHEBI:15378; formula H, charge 1; SMILES [H+]
Reaction SMILES (left to right): CC(C)=CCC/C(C)=C/CC/C(C)=C/CC/C(C)=C\CC/C(C)=C\CC/C(C)=C\CC/C(C)=C\CC/C(C)=C\CC/C(C)=C\CC/C(C)=C\CC/C(C)=C\COP(=O)([O-])OP(=O)([O-])O[C@H]1O[C@H](CO)[C@@H](O[C@@H]2O[C@H](CO)[C@@H](O)[C@H](O)[C@H]2O)[C@H](O)[C@H]1O.NC1=NC2=C(N=CN2[C@@H]2O[C@H](COP(=O)([O-])OP(=O)([O-])O[C@H]3O[C@H](CO)[C@@H](O)[C@H](O)[C@@H]3O)[C@@H](O)[C@H]2O)C(=O)N1>>CC(C)=CCC/C(C)=C/CC/C(C)=C/CC/C(C)=C\CC/C(C)=C\CC/C(C)=C\CC/C(C)=C\CC/C(C)=C\CC/C(C)=C\CC/C(C)=C\CC/C(C)=C\COP(=O)([O-])OP(=O)([O-])O[C@H]1O[C@H](CO)[C@@H](O[C@@H]2O[C@H](CO)[C@@H](O)[C@H](O[C@H]3O[C@H](CO)[C@@H](O)[C@H](O)[C@@H]3O)[C@H]2O)[C@H](O)[C@H]1O.NC1=NC2=C(N=CN2[C@@H]2O[C@H](COP(=O)([O-])OP(=O)([O-])[O-])[C@@H](O)[C@H]2O)C(=O)N1.[H+]
Status: approved, chemically balanced.
Cross-references: MetaCyc RXN-11788; KEGG R09733

Enzymes curated in Swiss-Prot (3 proteins, 3 organisms):
- Komagataeibacter xylinus (Gluconacetobacter xylinus): aceC, GDP-mannose:cellobiosyl-diphosphopolyprenol alpha-mannosyltransferase (Q44571; experimental; PMID:10485283, PMID:11001941)
- Xanthomonas campestris: gumH, GDP-mannose:cellobiosyl-diphosphopolyprenol alpha-mannosyltransferase (Q56774; experimental; PMID:9537354)
- Xanthomonas oryzae pv. oryzae (strain PXO99A): gumH, GDP-mannose:cellobiosyl-diphosphopolyprenol alpha-mannosyltransferase (B2SUK8)

Literature: PMID:10872841, PMID:10485283, PMID:8759843, PMID:11001941, PMID:9537354
